Trehalose degradation in Salmonella dublin (strain CT_02021853)

Class: Glycan degradation

Sub-pathway: D-glucose from alpha,alpha-trehalose
Step 1 of 1: Cytoplasmic trehalase, gene treF (SeD_A3978), UniProt B5FKM4, EC 3.2.1.28
  alpha,alpha-trehalose + H2O = alpha-D-glucose + beta-D-glucose [RHEA:32675]
  Location: Cytoplasm
  Evidence for the pathway: by sequence model
